nonaprenyl diphosphate biosynthesis I

Organisms with evidence: Acetobacter aceti, Acetobacter pasteurianus, Acinetobacter calcoaceticus anitratus, Actinomadura madurae, Actinomadura pelletieri, Actinopolyspora halophila, Alcaligenes viscolactis S-2, Anabaena variabilis, Arthrobacter agilis, Arthrobacter aurescens, Arthrobacter citreus, Arthrobacter crystallopoietes, Arthrobacter globiformis, Arthrobacter ilicis, Arthrobacter oxydans, Arthrobacter polychromogenes, Arthrobacter protophormiae, Arthrobacter ramosus, Arthrobacter ureafaciens, Blastochloris viridis, Brevibacterium fuscum, Cellulomonas biazotea, Cellulomonas fimi, Cellulomonas flavigena, Cellulosimicrobium cellulans, Chlorogloeopsis fritschii, Chromohalobacter beijerinckii, Clavibacter michiganensis, Clavibacter michiganensis insidiosus, Clavibacter michiganensis nebraskensis, Clavibacter michiganensis sepedonicus, Corynebacterium ammoniagenes, Corynebacterium bovis, Corynebacterium callunae, Corynebacterium diphtheriae, Corynebacterium glutamicum, Corynebacterium matruchotii, Corynebacterium stationis, Corynebacterium variabile, Curtobacterium albidum, Curtobacterium citreum, Curtobacterium flaccumfaciens, Curtobacterium luteum, Delftia acidovorans, Dermatophilus congolensis, Desmonostoc muscorum, Enterococcus faecalis, Gordonia amarae, Gordonia bronchialis, Gordonia rubripertincta, Gordonia terrae, Halomonas halmophila, Halomonas halodenitrificans, Jonesia denitrificans, Lactococcus lactis, Lactococcus lactis cremoris, Mastigocladus laminosus, Micrococcus luteus, Mucor circinelloides, Mycobacterium avium, Mycobacterium avium paratuberculosis, Mycobacterium bovis, Mycobacterium farcinogenes, Mycobacterium fortuitum, Mycobacterium intracellulare, Mycobacterium kansasii, Mycobacterium phlei, Mycobacterium smegmatis, Mycobacterium tuberculosis, Odoribacter splanchnicus, Oerskovia turbata, Porphyromonas asaccharolytica, Porphyromonas levii, Promicromonospora citrea, Propionibacterium acidipropionici, Propionibacterium acnes, Propionibacterium freudenreichii shermanii, Pseudomonas aeruginosa, Pseudomonas fluorescens, Pseudomonas fragi, Pseudomonas putida, Rattus norvegicus, Rhodobacter capsulatus, Rhodobacter capsulatus SB 1003, Rhodospirillum rubrum, Rubrivivax gelatinosus, Saccharopolyspora rectivirgula, Sinomonas atrocyanea, Stenotrophomonas maltophilia, Streptomyces albus, Streptomyces olivaceus, Streptomyces platensis, Streptomyces somaliensis, Streptomyces spiralis, Synechococcus elongatus, Synechococcus nidulans, Tsukamurella paurometabola, [Pseudomonas] geniculata
Source: MetaCyc

Identifier: PWY-5805
Synonyms: solanesyl diphosphate biosynthesis; solanesyl pyrophosphate biosynthesis
Pathway class: All-trans Polyprenyl Diphosphate Biosynthesis
Part of: superpathway of menaquinol-9 biosynthesis; superpathway of demethylmenaquinol-9 biosynthesis; superpathway of plastoquinol biosynthesis
Linked pathways: all-trans-nonaprenyl diphosphate -> demethylmenaquinol-9 biosynthesis; all-trans-nonaprenyl diphosphate -> demethylmenaquinol-9 biosynthesis
Expected taxonomic range: Eukaryota; Bacteria; Archaea
References: PMID 7022156, 11583838, 15024605

Summary:
Isoprenoids are among the most diverse and widely distributed natural compounds. They include both essential products (sterols, quinones, prenylated proteins, chlorophylls) and secondary metabolites (plant terpenoids and hormones) [PMID 15024605].

In this pathway geranyl diphosphate and multiple units of isopentenyl diphosphate (IPP) undergo a series of polymerizations to form a polyisoprenoid chain of nine units, known as all-trans-nonaprenyl diphosphate or solanesyl diphosphate.

The sequential addition of isoprenyl units to geranyl diphosphate is performed by polyprenyl diphosphate synthase enzymes such as the Rhodobacter capsulatus enzyme solanesyl diphosphate synthase.

Isoprenoid units are added to a maximal length that is determined by the specific enzyme. Most organisms generate polyprenyl chains of predominantly one length. Once completed, the polyprenyl chain is incorporated into other molecules, such as quinones. On the other hand, the enzyme that attaches the polyprenyl chain to the quinone precursor molecule does not have a preference towards a particular length. Thus, the length of the polyprenyl chain in the mature quinone molecule is determined by the predominant polyprenyl diphosphate synthase enzyme of the organism.

Quinones with nine isoprenyl units in the side chains are very common. They are the predominant form of plastoquinones, found in green plants and cyanobacteria, and are the major quinones in some large Gram-negative and Gram-positive genera, including the Pseudomonads and the Streptococci. For a review detailing the distribution of polyprenyl chain length in different bacteria, see [PMID 7022156].

Nine-isoprenyl quinones are also found in many animals, including the rat.

Steps:
1. geranyl diphosphate + 7 isopentenyl diphosphate => all-trans-nonaprenyl diphosphate + 7 diphosphate (EC 2.5.1.84; TRANS-OCTAPRENYLTRANSTRANSFERASE-RXN)
   enzyme: solanesyl diphosphate synthase [Rhodobacter capsulatus], encoded by sds1 (O24743)

Genes (1): sds1
